A compound

[Properties]
- Formula: C6H15O4PS2
- Exact mass: 246.0149
- Mol weight: 246.2847

[Classification]
- Pesticides > Pesticides > Insecticides > Organophosphorus insecticides

The compound described above: Oxydemeton-methyl
KEGG compound C18664

[Cross-references]
- CAS: 301-12-2
- PubChem: 124489338
- ChEBI: 38735
